MIR3199-2 (Homo sapiens): relations recorded in Comparative Toxicogenomics Database

MIR3199-2 is affected by sodium arsenite [PMID 34032870].